# PLCB1, phospholipase C, beta 1 (phosphoinositide-specific) (Homo sapiens)

Lipid-related gene in the LIPID MAPS Proteome Database (LMP000936). Gene ID 23236. UniProt Q9NQ66.

Synonyms: EIEE12; PI-PLC; PLC-154; PLC-I; PLC154; PLCB1A; PLCB1B
Map Location: 20p12
EC Number: 3.1.4.11
Summary: The protein encoded by this gene catalyzes the formation of inositol 1,4,5-trisphosphate and diacylglycerol from phosphatidylinositol 4,5-bisphosphate. This reaction uses calcium as a cofactor and plays an important role in the intracellular transduction of many extracellular signals. This gene is activated by two G-protein alpha subunits, alpha-q and alpha-11. Two transcript variants encoding different isoforms have been found for this gene. [provided by RefSeq, Jul 2008]
Catalytic Activity: 1-phosphatidyl-1D-myo-inositol 4,5- bisphosphate + H(2)O = 1D-myo-inositol 1,4,5-trisphosphate + diacylglycerol.
Cofactor: Name=Ca(2+); Xref=ChEBI
Disease: Epileptic encephalopathy, early infantile, 12 (EIEE12) [MIM
Function: The production of the second messenger molecules diacylglycerol (DAG) and inositol 1,4,5-trisphosphate (IP3) is mediated by activated phosphatidylinositol-specific phospholipase C enzymes.
Similarity: Contains 1 C2 domain. {ECO
Similarity: Contains 1 PI-PLC X-box domain. {ECO
Similarity: Contains 1 PI-PLC Y-box domain. {ECO
Subcellular Location: Nucleus membrane . Cytoplasm . Note=Colocalizes with the adrenergic receptors, ADREN1A and ADREN1B, at the nuclear membrane of cardiac myocytes.
Subunit: Interacts with DGKQ.
KEGG pathways: cGMP-PKG signaling pathway; Inflammatory mediator regulation of TRP channels; Oxytocin signaling pathway; Platelet activation
GO function: calcium ion binding (IEA); calmodulin binding (IPI); enzyme binding (IPI); GTPase activator activity (IDA); phosphatidylinositol-4,5-bisphosphate binding (IDA); phosphatidylinositol phospholipase C activity (NAS); protein homodimerization activity (ISS); signal transducer activity (IEA)
GO process: activation of meiosis involved in egg activation (ISS); cerebral cortex development (ISS); fat cell differentiation (IEA); glutamate receptor signaling pathway (ISS); G-protein coupled acetylcholine receptor signaling pathway (ISS); inositol phosphate metabolic process (TAS); insulin-like growth factor receptor signaling pathway (ISS); interleukin-12-mediated signaling pathway (IDA); interleukin-15-mediated signaling pathway (IDA); interleukin-1-mediated signaling pathway (IDA); intracellular signal transduction (IEA); lipid catabolic process (IEA); memory (ISS); negative regulation of monocyte extravasation (ISS); negative regulation of transcription, DNA-templated (ISS); phosphatidylinositol metabolic process (ISS); positive regulation of acrosome reaction (ISS); positive regulation of CD24 biosynthetic process (ISS); positive regulation of developmental growth (ISS); positive regulation of embryonic development (ISS); positive regulation of G1/S transition of mitotic cell cycle (ISS); positive regulation of GTPase activity (IDA); positive regulation of interleukin-12 production (ISS); positive regulation of JNK cascade (IDA); positive regulation of myoblast differentiation (ISS); positive regulation of transcription, DNA-templated (ISS); regulation of fertilization (ISS); regulation of G-protein coupled receptor protein signaling pathway (ISS); signal transduction (NAS); small molecule metabolic process (TAS); synaptic transmission (TAS); G2/M transition of mitotic cell cycle (ISS)
GO component: cytoplasm (IDA); cytosol (TAS); extracellular vesicular exosome (IDA); membrane (IEA); nuclear chromatin (ISS); nuclear speck (IDA); nucleus (NAS)
Domains: 1-phosphatidylinositol 4,5-bisphosphate phosphodiesterase beta-1; C2 domain; EF-hand domain pair; PLC-beta, C-terminal; PLC-like phosphodiesterase, TIM beta/alpha-barrel domain; Phosphatidylinositol-4, 5-bisphosphate phosphodiesterase beta; Phosphoinositide phospholipase C family; Phospholipase C, phosphatidylinositol-specific , X domain; Phospholipase C, phosphatidylinositol-specific, Y domain; Phospholipase C, phosphoinositol-specific, EF-hand-like